microRNA: hsa-miR-218-2-3p
Species: Homo sapiens
Database: DIANA-TarBase

Experimentally supported targets (34):
- ANXA5 (annexin A5)
- ARHGAP5 (Rho GTPase activating protein 5)
- ATP6V0D1 (ATPase H+ transporting V0 subunit d1)
- CAB39 (calcium binding protein 39)
- CCNI (cyclin I)
- CLK1 (CDC like kinase 1)
- DDAH1 (dimethylarginine dimethylaminohydrolase 1)
- DDX17 (DEAD-box helicase 17)
- FAM117B (family with sequence similarity 117 member B)
- FGFRL1 (fibroblast growth factor receptor like 1)
- JMJD1C (jumonji domain containing 1C)
- KEAP1 (kelch like ECH associated protein 1)
- LTBP1 (latent transforming growth factor beta binding protein 1)
- MCM2 (minichromosome maintenance complex component 2)
- NOTCH2 (notch receptor 2)
- PI4KA (phosphatidylinositol 4-kinase alpha)
- PRRX1 (paired related homeobox 1)
- PTPN1 (protein tyrosine phosphatase non-receptor type 1)
- RABGGTB (Rab geranylgeranyltransferase subunit beta)
- RLIM (ring finger protein, LIM domain interacting)
- RNMT (RNA guanine-7 methyltransferase)
- RRM1 (ribonucleotide reductase catalytic subunit M1)
- SFPQ (splicing factor proline and glutamine rich)
- SMARCAD1 (SNF2 related chromatin remodeling ATPase with DExD box 1)
- SMARCD2 (SWI/SNF related BAF chromatin remodeling complex subunit D2)
- STK4 (serine/threonine kinase 4)
- TAF13 (TATA-box binding protein associated factor 13)
- TAPBP (TAP binding protein)
- TBL1XR1 (TBL1X/Y related 1)
- TMEM165 (transmembrane protein 165)
- TNFAIP3 (TNF alpha induced protein 3)
- TPT1 (tumor protein, translationally-controlled 1)
- VEGFC (vascular endothelial growth factor C)
- VGLL3 (vestigial like family member 3)
